MNXR187172: reaction in the MetaNetX namespace

Reaction: 12-ethyl-8-propylbacteriochlorophyllide d (MNXM1100531) + S-adenosyl-L-methionine (MNXM1363767) = 12-ethyl-8-propylbacteriochlorophyllide c (MNXM1100882) + S-adenosyl-L-homocysteine (MNXM1102167)
Not balanced or not checked.
Compounds:
- 12-ethyl-8-propylbacteriochlorophyllide d (MNXM1100531; seedM:cpd32578)
- S-adenosyl-L-methionine (MNXM1363767; chebi:59789), C15H23N6O5S, charge 1, SMILES C[S+](CC[C@H]([NH3+])C(=O)[O-])C[C@H]1O[C@@H](N2C=NC3=C2N=CN=C3N)[C@H](O)[C@@H]1O
- 12-ethyl-8-propylbacteriochlorophyllide c (MNXM1100882; seedM:cpd35471)
- S-adenosyl-L-homocysteine (MNXM1102167; chebi:57856), C14H20N6O5S, charge 0, SMILES NC1=NC=NC2=C1N=CN2[C@@H]1O[C@H](CSCC[C@H]([NH3+])C(=O)[O-])[C@@H](O)[C@H]1O

The same reaction in each source database:
- ModelSEED rxn46949: S-Adenosyl-L-methionine + 12-ethyl-8-propylbacteriochlorophyllide d = S-Adenosyl-homocysteine + H+ + 12-ethyl-8-propylbacteriochlorophyllide c
